Harman
KEGG compound C09209

## Properties
* Formula: C12H10N2
* Exact mass: 182.0844
* Mol weight: 182.22

## Reactions
* Tryptamine <=> Harman (R08482)

## Pathways
* Indole alkaloid biosynthesis (map00901)
* Biosynthesis of alkaloids derived from shikimate pathway (map01063)

## Classification
* Phytochemical compounds > Alkaloids > Alkaloids derived from tryptophan and anthranilic acid > Indole alkaloids

## Cross-references
* CAS: 486-84-0
* PubChem: 11400
* KNApSAcK: C00001736
* PDB-CCD: CN9[PDBj]
* NIKKAJI: J1.550D
